Polypeptide chain elongation in Streptococcus pneumoniae (strain P1031)

Class: Protein biosynthesis

Member: Elongation factor P, gene efp (SPP_0464), UniProt C1CIT4
  Location: Cytoplasm
  Function: Involved in peptide bond synthesis. Stimulates efficient translation and peptide-bond synthesis on native or reconstituted 70S ribosomes in vitro. Probably functions indirectly by altering the affinity of the ribosome for aminoacyl-tRNA, thus increasing their reactivity as acceptors for peptidyl transferase.
  Evidence for the pathway: by sequence model
